Reaction: 3-Hydroxypropanoyl-CoA <-> H2O + Acryloyl-CoA (SABIO-RK)

Homo sapiens: enoyl-CoA hydratase (EC 4.2.1.17), ECHS1 (P30084). Source: Clinical, biochemical and metabolic characterisation of a mild form of human short-chain enoyl-CoA hydratase deficiency: significance of increased N-acetyl-S-(2-carboxypropyl)cysteine excretion (PMID 26251176).
  - Acryloyl-CoA + H2O => 3-Hydroxypropanoyl-CoA; rate law Michaelis-Menten; recombinant; pH 8, 25 °C; Vmax 0.0007153 mol s^-1 g^-1, Km(Acryloyl-CoA) 3.404e-05 M
Metallosphaera sedula: 3-hydroxypropionyl-CoA dehydratase (EC 4.2.1.116), atpA (A4Y189). Source: 3-hydroxypropionyl-coenzyme A dehydratase and acryloyl-coenzyme A reductase, enzymes of the autotrophic 3-hydroxypropionate/4-hydroxybutyrate cycle in the Sulfolobales (PMID 19429610).
  - 3-Hydroxypropanoyl-CoA => Acryloyl-CoA + H2O; recombinant; pH 8.6, 65 °C; kcat 96 s^-1, Vmax 0.0031 mol s^-1 g^-1, concentration(3-Hydroxypropanoyl-CoA) 2.5e-05 to 0.00015 M, Km(3-Hydroxypropanoyl-CoA) 6e-05 M